L-methionine biosynthesis via salvage pathway in Persephonella marina (strain DSM 14350 / EX-H1)

Class: Amino-acid biosynthesis

Sub-pathway: L-methionine from S-methyl-5-thio-alpha-D-ribose 1-phosphate
Step 1 of 6: Methylthioribose-1-phosphate isomerase, gene mtnA (PERMA_0495), UniProt C0QUC0, EC 5.3.1.23
  5-(methylsulfanyl)-alpha-D-ribose 1-phosphate = 5-(methylsulfanyl)-D-ribulose 1-phosphate [RHEA:19989]
  Function: Catalyzes the interconversion of methylthioribose-1-phosphate (MTR-1-P) into methylthioribulose-1-phosphate (MTRu-1-P).
  Evidence for the pathway: by sequence model
Step 2 of 6: Methylthioribulose-1-phosphate dehydratase, gene mtnB (PERMA_1872), UniProt C0QSI8, EC 4.2.1.109
  5-(methylsulfanyl)-D-ribulose 1-phosphate = 5-methylsulfanyl-2,3-dioxopentyl phosphate + H2O [RHEA:15549]
  Cofactors: Zn(2+)
  Evidence for the pathway: by sequence model
Step 3 of 6: Enolase-phosphatase E1, gene mtnC (PERMA_0829), UniProt C0QPL9, EC 3.1.3.77
  5-methylsulfanyl-2,3-dioxopentyl phosphate + H2O = 1,2-dihydroxy-5-(methylsulfanyl)pent-1-en-3-one + phosphate [RHEA:21700]
  Cofactors: Mg(2+)
  Function: Bifunctional enzyme that catalyzes the enolization of 2,3-diketo-5-methylthiopentyl-1-phosphate (DK-MTP-1-P) into the intermediate 2-hydroxy-3-keto-5-methylthiopentenyl-1-phosphate (HK-MTPenyl-1-P), which is then dephosphorylated to form the acireductone 1,2-dihydroxy-3-keto-5-methylthiopentene (DHK-MTPene).
  Evidence for the pathway: by sequence model
Step 4 of 6: Enolase-phosphatase E1, gene mtnC (PERMA_0829), UniProt C0QPL9, EC 3.1.3.77
  5-methylsulfanyl-2,3-dioxopentyl phosphate + H2O = 1,2-dihydroxy-5-(methylsulfanyl)pent-1-en-3-one + phosphate [RHEA:21700]
  Cofactors: Mg(2+)
  Evidence for the pathway: by sequence model
